# FBXW5 (F-box and WD repeat domain containing 5)

Organism: Homo sapiens
Source: PhosphoSitePlus regulatory sites

Modified sites with a known effect (1):
- S151 phosphorylation: SQFNKDDsLLLASGV | function: protein degradation; ubiquitination | process: cell cycle regulation | note: Induces degradation of HsSAS-6 and inhibits its ubiquitination. Induces centrosome duplication | PMID 21725316

Protein type: UBIQUITIN LIGASE; Ubiquitin conjugating system; Ubiquitin ligase
UniProt: Q969U6
